Model diagram including VEGF and HGF signaling to regulate vascular permeability and cell proliferationHGF and VEGF activate their receptors, cMet and VEGFR2, inducing downstream activation of PI3K, Akt, and ERK
A mechanistic computational model of HGF-VEGF-mediated endothelial cell proliferation and vascular permeability. Rebeca Hannah de Melo Oliveira, et al. iScience. 2025 Aug 15;28(8). PMC12355113, F1

Model diagram including VEGF and HGF signaling to regulate vascular permeability and cell proliferationHGF and VEGF activate their receptors, cMet and VEGFR2, inducing downstream activation of PI3K, Akt, and ERK. Downstream of cMet activation, Gab2 competes with Gab1 to bind with phosphorylated cMet. Through PI3K activation, HGF can lead to PAK activation to enhance adherens junctions, limiting permeability. Meanwhile, VEGF can lead to differential activation of PAK, leading to vascular endothelial cadherins (VE-cad) internalization, which increases vascular permeability. Potential PAK residues stimulated by VEGF or HGF are Ser141 and Thr423. Nitric oxide (NO) is downstream of both pathways and influences vascular permeability. Both factors induce cell proliferation through PI3K and ERK activation, while PTEN exerts an opposite effect, limiting proliferation. Dashed lines represent tissue-level effects, and solid lines represent pathway signaling. For clarity, Ras-GTP and PLCγ are shown as simplified boxed nodes downstream of VEGFR2; their corresponding pathways are depicted in full detail on the HGF/c-Met side. The border colors of these boxes indicate the associated signaling branch. Potential mechanisms through which VEGF and HGF establish different effects are shown in green (VEGF related) and red (HGF related). The influence of different oxygen levels on VEGF and HGF signaling is also investigated

Automatic matches of the figure's words to Homo sapiens gene names (unchecked): VEGFA, HGF, GAB2, SRC, GAB1, TIAM1, VAV2, RAC1, PTEN, PDK1
